Organism: Methanococcoides burtonii (strain DSM 6242 / NBRC 107633 / OCM 468 / ACE-M)

Member: 7-cyano-7-deazaguanine synthase, gene queC (Mbur_1272), UniProt Q12WI3, EC 6.3.4.20
  7-carboxy-7-carbaguanine + NH4(+) + 2 ATP => 7-cyano-7-carbaguanine + 2 AMP + 2 diphosphate + 2 H(+) [RHEA:27982]
  7-carboxy-7-carbaguanine + ATP + H(+) => 7-carboxyadenylyl-7-carbaguanine + diphosphate [RHEA:85175]
  7-carboxyadenylyl-7-carbaguanine + NH4(+) => 7-amido-7-carbaguanine + AMP + 2 H(+) [RHEA:85179]
  7-amido-7-carbaguanine + ATP => 7-iminomethyladenylyl-7-carbaguanine + diphosphate [RHEA:85183]
  7-iminomethyladenylyl-7-carbaguanine => 7-cyano-7-carbaguanine + AMP + H(+) [RHEA:85187]
  Cofactors: Zn(2+)
  Evidence for the pathway: by sequence model

Pathway: 7-cyano-7-deazaguanine biosynthesis (purine metabolism) in Methanococcoides burtonii (strain DSM 6242 / NBRC 107633 / OCM 468 / ACE-M).
